# D-Proline
KEGG compound C00763

## Properties
  Formula: C5H9NO2
  Exact mass: 115.0633
  Mol weight: 115.13

## Reactions
  L-Proline <=> D-Proline (R01255, EC 5.1.1.4)
  5-Aminopentanoate <=> D-Proline (R02825, EC 1.21.4.1, 1.4.1.12)
  D-Proline + Oxygen <=> 1-Pyrroline-2-carboxylate + Hydrogen peroxide (R02894, EC 1.4.3.3)
  D-Proline + L-Glutamine <=> Linatine (R02895)
  D-Proline + Acceptor <=> 1-Pyrroline-2-carboxylate + Reduced acceptor (R09496, EC 1.5.99.13)

## Pathways
  Arginine and proline metabolism (map00330)
  D-Amino acid metabolism (map00470)
  Metabolic pathways (map01100)

## Classification
  Compounds with biological roles > Peptides > Amino acids > Other amino acids

## Cross-references
  CAS: 344-25-2
  PubChem: 4025
  ChEBI: 16313
  PDB-CCD: DPR[PDBj]
  J-GLOBAL: J9.118I
